MNXR122303: reaction in the MetaNetX namespace

Reaction: a (9Z,12E)-octadecadienoyl-containing glycerolipid (MNXM146713) + a reduced two electron carrier (MNXM36) + O2 (MNXM735438) = a [glycerolipid]-dimorphecolate (MNXM148745) + Acceptor (MNXM8975) + H2O (WATER)
Not balanced or not checked.
Compounds:
- a (9Z,12E)-octadecadienoyl-containing glycerolipid (MNXM146713; chebi:88241), C18H31O*, charge 0, SMILES [*]C(=O)CCCCCCC/C=C\C/C=C/CCCCC
- a reduced two electron carrier (MNXM36; metacycM:Donor-H2), H4*, charge 0, SMILES [H][*]([H])([H])[H]
- O2 (MNXM735438; chebi:15379), O2, charge 0, SMILES O=O
- a [glycerolipid]-dimorphecolate (MNXM148745; metacycM:CPD-17286), C18H31O2*, charge 0, SMILES [*]C(=O)CCCCCCCC(O)/C=C/C=C/CCCCC
- Acceptor (MNXM8975; keggC:C00028)
- H2O (WATER; mnx:WATER), H2O, charge 0, SMILES [H]O[H]
EC numbers: 1.14.99

The same reaction in each source database:
- MetaCyc RXN-8393: a [glycerolipid]-(9Z,12E)-octadecadienoate + dioxygen + a reduced two electron carrier => a [glycerolipid]-dimorphecolate + H2O + an oxidized electron carrier
- ModelSEED rxn47980: O2 + Donor-H2 + CPD-17285 = H2O + Acceptor + CPD-17286
